Organism: Rhizobium meliloti (Ensifer meliloti) (Sinorhizobium meliloti)

Member: Threonine-phosphate decarboxylase, gene cobC, UniProt A0A499W357, EC 4.1.1.81
  O-phospho-L-threonine + H(+) = (R)-1-aminopropan-2-yl phosphate + CO2 [RHEA:11492] PMID:39366178
  Cofactors: pyridoxal 5'-phosphate
  Evidence for the pathway: curator inference

Pathway: adenosylcobalamin biosynthesis (cofactor biosynthesis) in Rhizobium meliloti (Ensifer meliloti) (Sinorhizobium meliloti).
